COL25A1-DT
Organism: Homo sapiens
Identifier: Q6ZST2
Protein name: Putative uncharacterized protein COL25A1-DT

Regulation collected from pathway and interaction resources:
1. FOXP3 (Forkhead box protein P3) regulates transcription of COL25A1-DT [HTRIdb; PMID 20554955]